Glycan: IV3NeuAc,III3Fuc-nLc4Cer
KEGG glycan G00063
Also called: IV3-a-NeuAc,III3-a-Fuc-nLc4Cer; (Gal)2 (Glc)1 (GlcNAc)1 (LFuc)1 (Neu5Ac)1 (Cer)1

## Properties
- Mass: 1127 (Cer)
- Composition: (Gal)2 (Glc)1 (GlcNAc)1 (LFuc)1 (Neu5Ac)1 (Cer)1

## Pathways
- Glycosphingolipid biosynthesis - lacto and neolacto series (map00601)
- Metabolic pathways (map01100)

## Networks
- Blood group carbohydrate antigen biosynthesis (nt06035)

## Classification
- Lipids > SP  Sphingolipids > SP06 Acidic glycosphingolipids > SP0601 Gangliosides
- Blood groups and carbohydrate antigens [br08110.html] > Lewis blood group

## Comment
- Same as: C22485

## References
- Ogiso M et al. Identification and synthetic pathway of sialyl-Lewisx-containing neolacto-series gangliosides in lens tissues. 1. Characterization of gangliosides in human senile cataractous lens. Biochim Biophys Acta 1256:166-74 (1995) PMID:7766694
